Organism: Homo sapiens

Regulation collected from pathway and interaction resources:
- WNT3A (Protein Wnt-3a) acts on [this complex] [CellChatDB, CellPhoneDB, ICELLNET; PMID 24032637, 35303793]
- WNT1 (Proto-oncogene Wnt-1) acts on [this complex] [CellChatDB, CellPhoneDB, ICELLNET; PMID 28733458]
- WNT10A (Protein Wnt-10a) acts on [this complex] [CellChatDB, CellPhoneDB, ICELLNET; PMID 28733458]
- WNT3 (Proto-oncogene Wnt-3) acts on [this complex] [CellChatDB, CellPhoneDB, ICELLNET; PMID 28733458]
- WNT5B (Protein Wnt-5b) acts on [this complex] [CellPhoneDB, ICELLNET; PMID 26849959]
- WNT7A (Protein Wnt-7a) acts on [this complex] [CellChatDB, CellPhoneDB, ICELLNET; PMID 28733458]
- WNT7B (Protein Wnt-7b) acts on [this complex] [CellChatDB, CellPhoneDB, ICELLNET; PMID 28733458]
- WNT8A (Protein Wnt-8a) acts on [this complex] [CellChatDB, CellPhoneDB, ICELLNET; PMID 28733458]
- WNT8B (Protein Wnt-8b) acts on [this complex] [CellChatDB, CellPhoneDB, ICELLNET; PMID 28733458]
- WNT9A (Protein Wnt-9a) acts on [this complex] [CellChatDB, CellPhoneDB, ICELLNET; PMID 28733458]
- WNT9B (Protein Wnt-9b) acts on [this complex] [CellChatDB, CellPhoneDB, ICELLNET; PMID 28733458]
- Signalling regulators without a cited paper, each inhibits [this complex]: APCDD1, RNF43, ZNRF3 [CellChatDB-cofactors]
- Signalling regulators without a cited paper, each activates [this complex]: BAMBI [CellChatDB-cofactors]
- Signalling regulators without a cited paper, each acts on [this complex]: WNT10B [CellChatDB]; WNT16, WNT2, WNT2B, WNT4, WNT6 [CellChatDB, CellPhoneDB]

Intercellular roles and location: cell surface, cell surface ligand, extracellular, plasma membrane, plasma membrane transmembrane, receptor, transmembrane

Target: FZD8+LRP5
Identifier: complex of O75197_Q9H461